Organism: Mus musculus

Ligands in cell-cell communication lists:
- Gal (Galanin peptides): listed by Baccin 2020, Cain 2020, CellChatDB v2, CellTalkDB, ConnectomeDB2025, LIANA mouse consensus, NicheNet v1, OmniPath ligrecextra, Skelly 2018, Yuzwa 2016; GALANIN signalling; secreted signaling; KEGG: mmu04080; inferred from the human pair; stimulation; secreted ligand; curators' verdict: not expressed; PMID 32368008, 11481429, 11600206, 24517231, 7524088, 8617199, 9168941, 9722565, 9808667, 9880084, 9685625, 10689365, 35594396
- Galp (Galanin-like peptide): listed by Baccin 2020, Cain 2020, CellChatDB v2, CellTalkDB, ConnectomeDB2025, LIANA mouse consensus, NicheNet v1, OmniPath ligrecextra, Skelly 2018; GALANIN signalling; secreted signaling; inferred from the human pair; stimulation; secreted ligand; curators' verdict: not expressed; PMID 23233848, 10689365, 15944009
- Agt (Angiotensinogen): listed by NicheNet v1; predicted
- Anxa1 (Annexin A1): listed by NicheNet v1; predicted
- Apln (Apelin): listed by NicheNet v1; predicted
- App (Amyloid-beta precursor protein): listed by NicheNet v1; predicted
- C3 (Complement C3): listed by NicheNet v1; predicted
- Ccl19 (C-C motif chemokine 19): listed by NicheNet v1; predicted
- Ccl20 (C-C motif chemokine 20): listed by NicheNet v1; predicted
- Ccl21a (C-C motif chemokine 21a): listed by NicheNet v1; predicted
- Ccl25 (C-C motif chemokine 25): listed by NicheNet v1; predicted
- Ccl28 (C-C motif chemokine 28): listed by NicheNet v1; predicted
- Ccl5 (C-C motif chemokine 5): listed by NicheNet v1; predicted
- Cort (Cortistatin): listed by NicheNet v1; predicted
- Cxcl1 (Growth-regulated alpha protein): listed by NicheNet v1; predicted
- Cxcl10 (C-X-C motif chemokine 10): listed by NicheNet v1; predicted
- Cxcl11 (C-X-C motif chemokine 11): listed by NicheNet v1; predicted
- Cxcl12 (Stromal cell-derived factor 1): listed by NicheNet v1; predicted
- Cxcl13 (C-X-C motif chemokine 13): listed by NicheNet v1; predicted
- Cxcl16 (C-X-C motif chemokine 16): listed by NicheNet v1; predicted
- Cxcl2 (C-X-C motif chemokine 2): listed by NicheNet v1; predicted
- Cxcl5 (C-X-C motif chemokine 5): listed by NicheNet v1; predicted
- Cxcl9 (C-X-C motif chemokine 9): listed by NicheNet v1; predicted
- Gm13306: listed by NicheNet v1; predicted
- Hc: listed by NicheNet v1; predicted
- Hebp1 (Heme-binding protein 1): listed by NicheNet v1; predicted
- Insl5 (Insulin-like peptide INSL5): listed by NicheNet v1; predicted
- Kng1 (Kininogen-1): listed by NicheNet v1; predicted
- Nms (Neuromedin-S): listed by NicheNet v1; predicted
- Nmu (Neuromedin-U): listed by NicheNet v1; predicted
- Npb (Neuropeptide B): listed by NicheNet v1; predicted
- Npw: listed by NicheNet v1; predicted
- Npy (Pro-neuropeptide Y): listed by NicheNet v1; predicted
- Pdyn (Proenkephalin-B): listed by NicheNet v1; predicted
- Penk (Proenkephalin-A): listed by NicheNet v1; predicted
- Pf4 (Platelet factor 4): listed by NicheNet v1; predicted
- Pmch (Pro-MCH): listed by NicheNet v1; predicted
- Pnoc (Prepronociceptin): listed by NicheNet v1; predicted
- Pomc (Pro-opiomelanocortin): listed by NicheNet v1; predicted
- Ppbp: listed by NicheNet v1; predicted
- Ppy (Pancreatic polypeptide prohormone): listed by NicheNet v1; predicted
- Pyy (Peptide YY): listed by NicheNet v1; predicted
- Rln3 (Relaxin-3): listed by NicheNet v1; predicted
- Saa1 (Serum amyloid A-1 protein): listed by NicheNet v1; predicted
- Sst (Somatostatin): listed by NicheNet v1; predicted

Receptor: Galr1
Protein name: Galanin receptor type 1